Glycoprotein (cpd00273) in ModelSEED biochemistry

formula C28H47N5O18, charge 0, mass 741.0

KEGG C00326

Formed in:
- UDP-N-acetylglucosamine <=> Glycoprotein (rxn00296)
- CMP-N-acetylneuraminate <=> Glycoprotein (rxn00828)
- UDP-N-acetyl-D-galactosamine <=> Glycoprotein (rxn01120)
Consumed in:
- Palmitoyl-CoA + Glycoprotein <=> CoA + N-Palmitoylglycoprotein (rxn01432, EC 2.3.1.96)
- Glycoprotein <=> CMP-NeuNGc (rxn01433)